GPR18 (Homo sapiens): relations recorded in Comparative Toxicogenomics Database
Pathway Commons computed the links between genes from records about chemicals. Many just mean that two genes share a chemical or a treatment in the cited papers.

GPR18 has its expression controlled by PPARA [PMID 19710929].
GPR18 is affected by Arsenic Trioxide [PMID 23824090, 24356939, 25424538]; CGP 52608 [PMID 28238834]; Delta(9)-tetrahydrocannabinol; Lactic Acid [PMID 30851411]; S-(1,2-dichlorovinyl)-L-cysteine [PMID 35811015]; all-trans-retinoic acid [PMID 33167477]; beauvericin [PMID 31100301]; benzo[a]pyrene [PMID 22228805, 22316170, 24356939]; chlorpyrifos [PMID 25424538]; cyclophosphamide [PMID 24356939]; enniatin [PMID 31100301]; ethyl methanesulfonate [PMID 23649840]; formaldehyde [PMID 27905399]; hexachlorocyclohexane [PMID 23824090, 24356939]; lipopolysaccharide [PMID 35811015]; methyl methanesulfonate [PMID 23649840]; methylmercury compound [PMID 23824090]; nickel atom [PMID 24768652, 25583101]; ochratoxin A [PMID 24356939]; pirinixic acid [PMID 19710929]; sirolimus [PMID 24356939]; valproic acid [PMID 29154799].
GPR18 is in a complex with RORA.